Equation: D-erythrulose 4-phosphate = D-erythrose 4-phosphate
Participants:
- D-erythrulose 4-phosphate [D-erythrulose 4-phosphate(2−)]: CHEBI:90796; formula C4H7O7P, charge -2; SMILES O=C(CO)[C@H](O)COP(=O)([O-])[O-]
- D-erythrose 4-phosphate [D-erythrose 4-phosphate(2−)]: CHEBI:16897; formula C4H7O7P, charge -2; SMILES O=C[C@H](O)[C@H](O)COP(=O)([O-])[O-]
Reaction SMILES (left to right): O=C(CO)[C@H](O)COP(=O)([O-])[O-]>>[H]C(=O)[C@H](O)[C@H](O)COP(=O)([O-])[O-]
Status: approved, chemically balanced.

Enzymes curated in Swiss-Prot (5 proteins, 4 organisms):
- Brucella abortus (strain 2308): eryI (Q9ZB26; experimental; PMID:25453104)
- Mycolicibacterium smegmatis (strain ATCC 700084 / mc(2)155) (Mycobacterium smegmatis): derI1 (A0QXE5; experimental; PMID:26560079); derI2 (A0R757; experimental; PMID:26560079)
- Pectobacterium atrosepticum (strain SCRI 1043 / ATCC BAA-672) (Erwinia carotovora subsp. atroseptica): derI (Q6D8V9; experimental; PMID:29867142)
- Rhizobium rhizogenes (strain K84 / ATCC BAA-868) (Agrobacterium radiobacter): derI (B9JN19; experimental; PMID:29867142)

Literature: PMID:25453104, PMID:26560079, PMID:29867142

Enzyme classification: EC 5.3.1.34, D-erythrulose 4-phosphate isomerase
Cross-references: KEGG R11333; MetaCyc RXN-17762
Rhea entry RHEA:48784.
